Hepcidin antagonists
Modulation of hepcidin to treat iron deregulation: potential clinical applications. Nicole L. Blanchette, et al. Expert Rev Hematol. ;9(2):169-186. PMC4849272, F3

Overview of hepcidin antagonists. Hepcidin antagonists reduce hepcidin production or inhibit hepcidin function. The interleukin-6 (IL-6), iron sensing, and bone morphogenetic protein (BMP) pathways increase hepcidin production, while erythroferrone (ERFE) decreases hepcidin production. In the IL-6 pathway, secreted IL-6 binds the IL-6 receptor (IL-6R), activating janus kinase 2 (JAK2) and subsequently signal transducers and activators of transcription 3 (STAT3). STAT3 binds to a STAT3 response element in the hepcidin promoter to stimulate hepcidin synthesis. Targeting the IL-6 pathway, siltuximab and infliximab reduce IL-6 availability while tocilizumab interferes with IL-6R binding. Downstream, JAK2 inhibitors AG490 and 3,3′-Diindolylmethane (DIM), and STAT3 inhibitors PpYLKTK and curcumin, also interfere with IL-6-stimulated hepcidin synthesis. In the iron sensing pathway, diferric transferrin (TF-[Fe+3]2) binds to transferrin receptor 2 (TFR2) and associated human hemochromatosis protein (HFE) to increase hepcidin synthesis. Small interfering RNA targeting TFR2 (siTFR2) reduces hepcidin production by the iron sensing pathway. Downstream signaling of the iron sensing pathway is yet to be worked out but may involve stimulation of the BMP pathway. In the BMP signaling pathway, secreted BMPs bind to BMP receptors (BMPRs) activating intracellular receptor SMADs (R-SMADs) and SMAD4. SMADs bind to BMP-responsive elements in the hepcidin promoter stimulating hepcidin synthesis. BMP signaling can be enhanced by the hemojuvelin (HJV) coreceptor. A soluble HJV conjugate (sHJV.Fc), SOSTDC1, and heparins reduce hepcidin expression by sequestering BMPs. Dorsomophin, LDN-193189, and TP-0184 interfere with BMP receptors while small interfering RNA against HJV (siHJV) and HJV targeted antibodies (ABT-207 and h5F9-AM8) also reduce BMP signaling. Finally, several hepcidin antagonists interfere with hepcidin-FPN interactions. Small interfering RNA against hepcidin (siHepcidin), PRS-080, NOX-H94, and 12B9m specifically target hepcidin, while LY2928057 and fursultiamine prevent hepcidin binding to FPN.

Text mining of the figure suggests these Homo sapiens genes: SOSTDC1, TF, ERFE, TFR2, HFE, HJV, STAT3, SMAD4, JAK2
